MNXR205906: reaction in the MetaNetX namespace

Reaction: 1-Octadeca-Trienoylglycerophosphocholine, Sn1-Lpc (18:3, Delta 9, 12, 15) (MNXM1560705) + cholesterol ester (MNXM1564118) = Phosphatidylcholine (MNXM1564056) + cholesterol (MNXM726122)
Not balanced or not checked.
Compounds:
- 1-Octadeca-Trienoylglycerophosphocholine, Sn1-Lpc (18:3, Delta 9, 12, 15) (MNXM1560705; vmhM:pcholn183_hs), C26H49NO7P, charge 1, SMILES CCC=CCC=CCC=CCCCCCCCC(=O)OCC(O)COP(=O)(O)OCC[N+](C)(C)C
- cholesterol ester (MNXM1564118; vmhM:xolest2_hs), C28H45O2*, charge 0, SMILES [*]C(=O)O[C@H]1CC[C@@]2(C)C(=CC[C@H]3[C@@H]4CC[C@H]([C@H](C)CCCC(C)C)[C@@]4(C)CC[C@@H]32)C1
- Phosphatidylcholine (MNXM1564056; vmhM:pchol_hs), C10H18NO8P*2, charge 0, SMILES [*]C(=O)OCC(COP(=O)([O-])OCC[N+](C)(C)C)OC([*])=O
- cholesterol (MNXM726122; chebi:16113), C27H46O, charge 0, SMILES CC(C)CCC[C@@H](C)[C@H]1CC[C@H]2[C@@H]3CC=C4C[C@@H](O)CC[C@]4(C)[C@H]3CC[C@]12C

The same reaction in each source database:
- VMH LCAT30e: cholesterol + Phosphatidylcholine => cholesterol ester + 1-Octadeca-Trienoylglycerophosphocholine, Sn1-Lpc (18:3, Delta 9, 12, 15)
